# Junctophilin-2 (gene JPH2, UniProt Q9BR39, HMDBP14188); also called JP-2, Junctophilin type 2

Organism: Homo sapiens
Specific function: Membrane-binding protein that provides a structural bridge between the plasma membrane and the sarcoplasmic reticulum and is required for normal excitation-contraction coupling in cardiomyocytes (PubMed:20095964). Provides a structural foundation for functional cross-talk between the cell surface and intracellular Ca(2+) release channels by maintaining the 12-15 nm gap between the sarcolemma and the sarcoplasmic reticulum membranes in the cardiac dyads (By similarity). Necessary for proper intracellular Ca(2+) signaling in cardiac myocytes via its involvement in ryanodine receptor-mediated calcium ion release (By similarity). Contributes to the construction of skeletal muscle triad junctions (By similarity).Transcription repressor required to safeguard against the deleterious effects of cardiac stress. Generated following cleavage of the Junctophilin-2 chain by calpain in response to cardiac stress in cardiomyocytes. Following cleavage and release from the membrane, translocates to the nucleus, binds DNA and represses expression of genes implicated in cell growth and differentiation, hypertrophy, inflammation and fibrosis. Modifies the transcription profile and thereby attenuates pathological remodeling in response to cardiac stress. Probably acts by competing with MEF2 transcription factors and TATA-binding proteins.
Domains: MORN (PF02493)

## Associated metabolites
ryanodine

## Gene Ontology
Biological process: calcium ion homeostasis; positive regulation of ryanodine-sensitive calcium-release channel activity; negative regulation of transcription from RNA polymerase II promoter; negative regulation of transcription, DNA-dependent; regulation of cardiac muscle tissue development; calcium ion transport into cytosol; multicellular organismal development; regulation of ryanodine-sensitive calcium-release channel activity
Cellular component: Z disc; junctional membrane complex; endoplasmic reticulum membrane; integral to membrane; nucleus; junctional sarcoplasmic reticulum membrane; plasma membrane; sarcoplasmic reticulum
Molecular function: phosphatidic acid binding; phosphatidylserine binding; core promoter sequence-specific DNA binding; phosphatidylinositol-3,5-bisphosphate binding; DNA-binding transcription repressor activity, RNA polymerase II-specific; phosphatidylinositol-4-phosphate binding; phosphatidylinositol-5-phosphate binding; phosphatidylinositol-3-phosphate binding; DNA binding; phosphatidylinositol-4,5-bisphosphate binding; phosphatidylinositol-3,4,5-trisphosphate binding

## References
PMID 18669648, PMID 17081983, PMID 11780052, PMID 10891348, PMID 24275569, PMID 20095964, PMID 24001019, PMID 30409805, PMID 17476457, PMID 17509612, PMID 23973696, PMID 27471098, PMID 30235249